Pathway figure: Polarized macrophages have differential metabolic programming
Paper: MicroRNAs: At the Interface of Metabolic Pathways and Inflammatory Responses by Macrophages. Morgan C. Nelson, et al. Front Immunol. 2020;11:1797. PMC7456828, F1

Caption: Polarized macrophages have differential metabolic programming. Inflammatory macrophages characteristically increase glucose uptake to fuel aerobic glycolysis, producing increased lactate and ATP production. The pentose phosphate pathway feeds off of the increased flux of glycolytic intermediates, resulting in heightened nucleotide and amino acid synthesis. Classically activated macrophages have a disrupted TCA cycle in two locations: at isocitrate dehydrogenase (IDH) and at succinate dehydrogenase (SDH). As a result, citrate and succinate accumulate and drive such functions as fatty acid and NO synthesis, antimicrobial itaconate production, and HIF1α activity to promote further glycolysis and inflammatory cytokine production. Arginine is differentially metabolized in polarized murine macrophages, producing the antimicrobial molecule NO in inflammatory macrophages. Anti-inflammatory macrophages are not as metabolically active compared to classically activated macrophages, and they utilize glutamine, glucose, and fatty acids to fuel the TCA cycle and OXPHOS. In alternatively activated macrophages, glutamine uptake drives UDP-GlcNAc production, which is important for N-glycosylation of cell surface receptors, such as CD206 and CD301. In anti-inflammatory murine macrophages, arginine is metabolized to ornithine, which promotes tissue repair through production of prolines and polyamines. White arrows indicate metabolic intermediates driving M1 or M2 activities. α-KG, alpha-ketoglutarate; ARG1, arginase; HIF1α, hypoxia-inducible factor 1α; IDH, isocitrate dehydrogenase; IRG1, immune-responsive gene 1; NOS2, nitric oxide synthase; PPP, pentose phosphate pathway; ROS, reactive oxygen species; SDH, succinate dehydrogenase.
